Left side:
- 13,14-dihydro-15-oxo-prostaglandin E1 [13,14-dihydro-15-oxoprostaglandin E1(1−)]: CHEBI:133408; formula C20H33O5, charge -1; SMILES CCCCCC(=O)CC[C@H]1[C@H](O)CC(=O)[C@@H]1CCCCCCC(=O)[O-]
- NADP(+) [NADP(3−)]: CHEBI:58349; formula C21H25N7O17P3, charge -3; SMILES NC(=O)c1ccc[n+]([C@@H]2O[C@H](COP(=O)([O-])OP(=O)([O-])OC[C@H]3O[C@@H](n4cnc5c(N)ncnc54)[C@H](OP(=O)([O-])[O-])[C@@H]3O)[C@@H](O)[C@H]2O)c1
Right side:
- 15-oxoprostaglandin E1 [15-dehydro-prostaglandin E1(1−)]: CHEBI:57401; formula C20H31O5, charge -1; SMILES CCCCCC(=O)/C=C/[C@H]1[C@H](O)CC(=O)[C@@H]1CCCCCCC(=O)[O-]
- NADPH [NADPH(4−)]: CHEBI:57783; formula C21H26N7O17P3, charge -4; SMILES NC(=O)C1=CN([C@@H]2O[C@H](COP(=O)([O-])OP(=O)([O-])OC[C@H]3O[C@@H](n4cnc5c(N)ncnc54)[C@H](OP(=O)([O-])[O-])[C@@H]3O)[C@@H](O)[C@H]2O)C=CC1
- H(+) [hydron]: CHEBI:15378; formula H, charge 1; SMILES [H+]
Reaction SMILES (left to right): CCCCCC(=O)CC[C@H]1[C@H](O)CC(=O)[C@@H]1CCCCCCC(=O)[O-].NC(=O)C1=CC=C[N+]([C@@H]2O[C@H](COP(=O)([O-])OP(=O)([O-])OC[C@H]3O[C@@H](N4C=NC5=C4N=CN=C5N)[C@H](OP(=O)([O-])[O-])[C@@H]3O)[C@@H](O)[C@H]2O)=C1>>CCCCCC(=O)/C=C/[C@H]1[C@H](O)CC(=O)[C@@H]1CCCCCCC(=O)[O-].NC(=O)C1=CN([C@@H]2O[C@H](COP(=O)([O-])OP(=O)([O-])OC[C@H]3O[C@@H](N4C=NC5=C4N=CN=C5N)[C@H](OP(=O)([O-])[O-])[C@@H]3O)[C@@H](O)[C@H]2O)C=CC1.[H+]
Status: approved, chemically balanced.

Enzymes curated in Swiss-Prot (15 proteins, 8 organisms):
- Homo sapiens (Human): PTGR1, Prostaglandin reductase 1 (Q14914; physiological direction right-to-left; experimental; PMID:25619643); PTGR3, Prostaglandin reductase 3 (Q8N4Q0; by similarity); PTGR2, Prostaglandin reductase 2 (Q8N8N7; physiological direction right-to-left; by similarity)
- Mus musculus (Mouse): Ptgr3, Prostaglandin reductase-3 (Q8BGC4; experimental; PMID:23821743); Ptgr2, Prostaglandin reductase 2 (Q8VDQ1; physiological direction right-to-left; experimental; PMID:17449869); Ptgr1, Prostaglandin reductase 1 (Q91YR9; physiological direction right-to-left; by similarity)
- Rattus norvegicus (Rat): Ptgr1, Prostaglandin reductase 1 (P97584; physiological direction right-to-left; experimental; PMID:11524419); Ptgr2, Prostaglandin reductase 2 (Q5BK81; physiological direction right-to-left; by similarity)
- Sus scrofa (Pig): PTGR1, Prostaglandin reductase 1 (Q29073; physiological direction right-to-left; experimental; PMID:9461497)
- Bos taurus (Bovine): PTGR3, Prostaglandin reductase-3 (Q24K16; by similarity); PTGR2, Prostaglandin reductase 2 (Q32L99; physiological direction right-to-left; by similarity); PTGR1, Prostaglandin reductase 1 (Q3SZJ4; physiological direction right-to-left; by similarity)
- Cavia porcellus (Guinea pig): Ptgr1, Prostaglandin reductase 1 (Q9EQZ5; physiological direction right-to-left; by similarity)
- Oryctolagus cuniculus (Rabbit): PTGR1, Prostaglandin reductase 1 (Q28719; physiological direction right-to-left; by similarity)
- Pongo abelii (Sumatran orangutan) (Pongo pygmaeus abelii): PTGR2, Prostaglandin reductase 2 (Q5R806; physiological direction right-to-left; by similarity)

Literature: PMID:11524419, PMID:17449869, PMID:25619643, PMID:23821743

These participants make up RHEA:50584: 13,14-dihydro-15-oxo-prostaglandin E1 + NADP(+) = 15-oxoprostaglandin E1 + NADPH + H(+)
